Organism: Bos taurus
Type: enzyme
EC: 2.8.2.-
General function: Involved in galactosylceramide sulfotransferase activity
Specific function: Catalyzes the transfer of sulfate to beta-1,3-linked galactose residues in O-linked glycoproteins. Good substrates include asialofetuin, Gal-beta-1,3-GalNAc and Gal-beta-1,3 (GlcNAc-beta-1,6)GalNAc (By similarity).

Associated metabolites
Manganese

Pathways
Carbohydrate sulfation; Protein modification

Protein: Galactose-3-O-sulfotransferase 4 (gene GAL3ST4, UniProt Q5E9W5, BMDBP01919)